Reaction: S-adenosyl-L-homocysteine + H(+) + Co-precorrin-5A = S-adenosyl-L-methionine + cobalt-precorrin-4
Mass and charge balanced.
Compounds:
- S-adenosyl-L-homocysteine (MNXM1102167; chebi:57856), C14H20N6O5S, charge 0, SMILES NC1=NC=NC2=C1N=CN2[C@@H]1O[C@H](CSCC[C@H]([NH3+])C(=O)[O-])[C@@H](O)[C@H]1O
- H(+) (MNXM1; mnx:PROTON), H, charge 1, SMILES [H+]
- Co-precorrin-5A (MNXM2508; chebi:60062), C45H45CoN4O16, charge -7, SMILES CC1OC(=O)C[C@@]2(C)[C@H](CCC(=O)[O-])C3=CC4=[N+]5C(=C(CCC(=O)[O-])[C@]4(C)CC(=O)[O-])C[C@@]4(C)C(CC(=O)[O-])=C(CCC(=O)[O-])C6=CC7=[N+]8C(=C(CC(=O)[O-])[C@@]7(C)CCC(=O)[O-])C12N3[Co-2]58N64
- S-adenosyl-L-methionine (MNXM1363767; chebi:59789), C15H23N6O5S, charge 1, SMILES C[S+](CC[C@H]([NH3+])C(=O)[O-])C[C@H]1O[C@@H](N2C=NC3=C2N=CN=C3N)[C@H](O)[C@@H]1O
- cobalt-precorrin-4 (MNXM732834; metacycM:CPD-9041), C44H43CoN4O16, charge -7, SMILES CC1OC(=O)C[C@@]2(C)[C@H](CCC(=O)[O-])C3=CC4=[N+]5C(=CC6=C(CC(=O)[O-])C(CCC(=O)[O-])=C7CC8=[N+]9C(=C(CC(=O)[O-])[C@@]8(C)CCC(=O)[O-])C12N3[Co-2]95N67)[C@@H](CCC(=O)[O-])[C@]4(C)CC(=O)[O-]

The same reaction in each source database:
- MetaCyc: S-adenosyl-L-methionine + cobalt-precorrin-4 => S-adenosyl-L-homocysteine + cobalt-precorrin-5A + H+
- ModelSEED: S-Adenosyl-L-methionine + Cobalt-precorrin 4 = S-Adenosyl-homocysteine + H+ + Cobalt-precorrin 5A

Names: cobalt-precorrin-4 methyltransferase
EC numbers: 2.1.1.271 (cobalt-precorrin-4 methyltransferase)
Source identifiers: MetaCyc RXN-8762, ModelSEED rxn39512
MetaNetX MNXR153233
